ACER2 (Homo sapiens): relations recorded in HumanCyc
Pathway Commons derived these pairs by rule from the database's reactions. Any PMIDs belong to those reactions, and may not test the pair.

ACER2 catalyses a step that follows the step catalysed by DEGS1; GALC; GBA1; GBA2; GBA3 [PMID 17595169]; LCT [PMID 6790523].
ACER2 catalyses a step that precedes the step catalysed by CERS3 [PMID 22038835].